Exchange reaction in Komagataella pastoris
Subsystem of Irani2015 - Genome-scale metabolic model of P.pastoris N-glycosylation (BioModels BIOMD0000001096), a genome-scale metabolic model of Komagataella pastoris. It holds 58 reactions and 1 gene.

1. Uptake of myo-inositol (r1152)
   -> myo-Inositol_C6H12O6  (cytosol)
   Genes: PAS_chr2-1_0489 Closed in the default model.

Boundary reactions, extracellular, closed by default: (R)-Lactate_C3H6O3; (S)-Lactate_C3H6O3; Acetate_C2H4O2; Acyl-carrier protein_HSR; (S)(+)-Allantoin_C4H6N4O3; D-Arabitol; Biotin_C10H16N2O3S; Cellobiose_C12H22O11; Chitin_(C8H13NO5)n; Fe2+_Fe; Formate; beta-D-Fructose_C6H12O6; Glycerol_C3H8O3; Mannitol_C6H14O6; Methanol_CH4O; (9Z)-Octadecenoic acid_C18H34O2; Pyruvate_C3H4O3; D-Sorbitol_C6H14O6; Sulfur_S; Thiamin_C12H17N4OS; alpha,alpha-Trehalose_C12H22O11; Urea_CH4N2O.

Boundary reactions, extracellular, leaves the system: L-Alanine_C3H7NO2; L-Arginine_C6H14N4O2; L-Asparagine_C4H8N2O3; L-Aspartate_C4H7NO4; Biomass; CO2_CO2; L-Cysteine_C3H7NO2S; L-Alanine_C3H7NO2; Ethanol_C2H6O; L-Glutamine_C5H10N2O3; L-Glutamate_C5H9NO4; Glycine_C2H5NO2; L-Histidine_C6H9N3O2; L-Isoleucine_C6H13NO2; L-Leucine_C6H13NO2; L-Lysine_C6H14N2O2; L-Methionine_C5H11NO2S; L-Ornithine_C5H12N2O2; L-Phenylalanine_C9H11NO2; L-Proline_C5H9NO2; L-Serine_C3H7NO3; L-Threonine_C4H9NO3; L-Tryptophan_C11H12N2O2; L-Tyrosine_C9H11NO3; L-Valine_C5H11NO2; Citrate_C6H8O7.

Boundary reactions, cytosol, closed by default: Carnitine_C7H16NO3; CoA_C21H36N7O16P3S.

Boundary reactions, extracellular, enters the system: alpha-D-Glucose_C6H12O6; NH3_H3N; Oxygen_O2; Orthophosphate_H3O4P; Sulfate_H2O4S.

Boundary reactions, extracellular, both ways: H2O_H2O.

Boundary reactions, cytosol, leaves the system: Protein_C2H4NO2R(C2H2NOR)n.